L-lysine:2-oxoglutarate 6-aminotransferase
KEGG reaction R00457

Equation:
L-Lysine + 2-Oxoglutarate <=> L-2-Aminoadipate 6-semialdehyde + L-Glutamate

Compounds:
  L-Glutamate (C00025, C5H9NO4)
  2-Oxoglutarate (C00026, C5H6O5)
  L-Lysine (C00047, C6H14N2O2)
  L-2-Aminoadipate 6-semialdehyde (C04076, C6H11NO3)

Substrate-product pairs:
  L-Glutamate / 2-Oxoglutarate (RC00006)
  L-Lysine / L-2-Aminoadipate 6-semialdehyde (RC00062)

Enzymes:
  L-lysine 6-transaminase (EC 2.6.1.36)

Orthologs:
  L-lysine 6-transaminase (lat, K03918)

Cross-references:
  RHEA: 21203
